A KEGG ortholog group

[Pathways]
* Cadherin signaling (map04519)

[Functional classification]
* KEGG Orthology (KO) > Brite Hierarchies > Protein families: signaling and cellular processes > Cell adhesion molecules
* Cell adhesion molecules > Cadherins > Major cadherins

The ortholog described above: cadherin 10, type 2, T2-cadherin
KEGG ortholog K06802
Symbol: CDH10

[Genes in model organisms]
* Homo sapiens (human): CDH10
* Mus musculus (house mouse): Cdh10
* Rattus norvegicus (rat): Cdh10
* Danio rerio (zebrafish): cdh10a

[References]
* Shimoyama Y et al. Identification of three human type-II classic cadherins and frequent heterophilic interactions between different subclasses of type-II classic cadherins. Biochem J 349:159-67 (2000) doi:10.1042/bj3490159
* Potter E et al. The cadherin-catenin system: implications for growth and differentiation of endocrine tissues. Endocr Rev 20:207-39 (1999) doi:10.1210/edrv.20.2.0362
* Angst BD et al. The cadherin superfamily: diversity in form and function. J Cell Sci 114:629-41 (2001)
